TUBBP6 (Homo sapiens): relations recorded in Comparative Toxicogenomics Database

TUBBP6 is affected by aflatoxin B1 [PMID 27153756]; benzo[a]pyrene [PMID 27901495]; butanal [PMID 26079696].